Man-16-Man8GlcNAc2-proteins (cpd36605) in ModelSEED biochemistry

formula C74H123N4O57R2, charge 1; SMILES *[NH2+][C@@H](CC(=O)NC1O[C@H](CO)[C@@H](O[C@@H]2O[C@H](CO)[C@@H](O[C@@H]3O[C@H](CO[C@H]4O[C@H](CO[C@H]5O[C@H](CO)[C@@H](O)[C@H](O)[C@@H]5O[C@H]5O[C@H](CO)[C@@H](O)[C@H](O)[C@@H]5O)[C@@H](O)[C@H](O[C@H]5O[C@H](CO)[C@@H](O)[C@H](O)[C@@H]5O)[C@@H]4O)[C@@H](O)[C@H](O[C@H]4O[C@H](CO[C@H]5O[C@H](CO)[C@@H](O)[C@H](O)[C@@H]5O)[C@@H](O)[C@H](O)[C@@H]4O[C@H]4O[C@H](CO)[C@@H](O)[C@H](O)[C@@H]4O[C@H]4O[C@H](CO)[C@@H](O)[C@H](O)[C@@H]4O)[C@@H]3O)[C@H](O)[C@H]2NC(C)=O)[C@H](O)[C@H]1NC(C)=O)C(*)=O

Synonyms: Man9GlcNAc2-[protein]  (isomer 9A1,2,3,4B1,3); Man9GlcNAc2-protein; a [protein]-L-asparagine-[(mannosyl)9(N-acetylglucosaminyl)2]; an alpha-D-Man-(1->2)-alpha-D-Man-(1->2)-[alpha-D-Man-(1->6)]-alpha-D-Man-(1->3)-[alpha-D-Man-(1->2)-alpha-D-Man-(1->3)-[alpha-D-Man-(1->6)]-alpha-D-Man-(1->6)]-beta-D-Man-(1->4)-beta-D-GlcNAc-(1->4)-alpha-D-GlcNAc-[protein]-L-asparagine

MetaCyc Man-16-Man8GlcNAc2-proteins

Formed in:
- GDP-mannose + Man8GlcNAc2-protein-A123B13 <=> GDP + H+ + Man-16-Man8GlcNAc2-proteins (rxn44244, EC 2.4.1.232)
Consumed in:
- GDP-mannose + Man-16-Man8GlcNAc2-proteins <=> GDP + H+ + Man10GlcNAc2-proteins (rxn45760)
- 10 GDP-mannose + Man-16-Man8GlcNAc2-proteins <=> 10 GDP + 10 H+ (rxn58800)
- GDP-mannose + Man-16-Man8GlcNAc2-proteins <=> GDP + H+ (rxn60003)